MAPK/ERK Signaling in Tumorigenesis: mechanisms of growth, invasion, and angiogenesis
MAPK/ERK Signaling in Tumorigenesis: mechanisms of growth, invasion, and angiogenesis. Jiaying Fei, et al. EXCLI J. 2025;24(NA). PMC12436680, F5

The image illustrates ERK-mediated Epigenetic Regulation in Cancer."In the occurrence of tumors, the ERK pathway and epigenetic regulation include five aspects: DNA methylation, histone modification, RNA modification, nucleosome remodeling, and non-coding RNA

Candidate Homo sapiens genes, from OCR of the figure and alias matching: METTL3, MYC, TP53, FTO, SMYD3, EZH2, H19, TET2, TWIST1
